Organism: Pseudomonas aeruginosa PAO1
Location: Cytoplasmic

Protein: conserved hypothetical protein (PA3198); also called ypuG